EC 1.5.1.23: Tauropine dehydrogenase (BRENDA) (part 2 of 2)

Protein in Pagurus samuelis / Solaster paxillatus: studied in [Sato 1993a]
Substrates and products in Pagurus samuelis / Solaster paxillatus: Taurine + pyruvate + NADH -> Tauropine + NAD+ + H2O [Sato 1993a]
Cofactors in Pagurus samuelis / Solaster paxillatus: NADH [Sato 1993a]
Source tissue in Pagurus samuelis / Solaster paxillatus: body wall (muscle) [Sato 1993a]

Protein in Asterias amurensis: studied in [Sato 1993a]
Substrates and products in Asterias amurensis: Taurine + pyruvate + NADH -> Tauropine + NAD+ + H2O [Sato 1993a]
Cofactors in Asterias amurensis: NADH [Sato 1993a]

Protein in Diodora cayenensis / Glottidia pyramidata / Haliotis rufescens / Laqueus californianus / Lunarca ovalis / Tegula funebralis / Terebratalia transversa / Testudinalia testudinalis / Turbo castanea: studied in [Hammen 1991]
Substrates and products in Diodora cayenensis / Glottidia pyramidata / Haliotis rufescens / Laqueus californianus / Lunarca ovalis / Tegula funebralis / Terebratalia transversa / Testudinalia testudinalis / Turbo castanea: Taurine + pyruvate + NADH -> Tauropine + NAD+ + H2O [Hammen 1991]
Cofactors in Diodora cayenensis / Glottidia pyramidata / Haliotis rufescens / Laqueus californianus / Lunarca ovalis / Tegula funebralis / Terebratalia transversa / Testudinalia testudinalis / Turbo castanea: NADH [Hammen 1991]

Protein in no activity in Amphitrite sp. / no activity in Cerebratulus sp. / no activity in Chaetopterus variopedatus / no activity in Clymenella torquata / no activity in Glycera sp. / no activity in Hydroides sp. / no activity in Lepidonotus sp. / no activity in Lineus sp. / no activity in Nereis sp. / no activity in Phascolopsis sp. / no activity in Phascolosoma sp. / no activity in Priapulus sp. / no activity in Themiste sp. / no activity in Urechis sp.: studied in [Hammen 1993]

Protein in no activity in Aplysia juliana / no activity in Aplysia kurodai / no activity in Aurelia aurita / no activity in Halocynthia roretzi / no activity in Hemigrapsus sanguineus / no activity in Hexagrammos otakii / no activity in Loligo bleekeri / no activity in Mytilus edulis / no activity in Octopus membranaceus / no activity in Oncorhynchus keta / no activity in Pseudocardium sachalinensis / no activity in Pugettia quadridens / no activity in Stichopus japonicus / no activity in Strongylocentrotus nudus: studied in [Sato 1993a]

Protein in no activity in Bugula neritina / no activity in Chaetopleura apiculata / no activity in Crassostrea virginica / no activity in Crepidula fornicata / no activity in Dentalium pilsbryi / no activity in Littorina littorea / no activity in Lyonsia hyalina / no activity in Membranipora tenuis / no activity in Mopalia muscosa / no activity in Mya arenaria / no activity in Nucella lapillus / no activity in Nucula proxima / no activity in Phoronis architecta / no activity in Phoronis vancouverensis / no activity in Schizoporella floridana / no activity in Solemya velum / no activity in Spisula solidissima / no activity in Urosalpinx cinerea: studied in [Hammen 1991]

References:
[Hammen 1993] Hammen, C.S.; Fileding, C. Opine oxidoreductases in marine worms of five phyla (1993), Comp. Biochem. Physiol. B, 106, 989-992.
[Sato 1993a] Sato, M.; Takeuchi, M.; Kanno, N.; Nagahisa, E.; Sato, Y. Distribution of opine dehydrogenases and lactate dehydrogenase activities in marine animals (1993), Comp. Biochem. Physiol. B, 106, 955-960.
[Hammen 1991] Hammen, C.S.; Bullock, R.C. Opine oxidoreductases in brachiopods, bryozoans, phoronids and molluscs (1991), Biochem. Syst. Ecol., 19, 263-269.